Phospholipase C Signaling Pathway (SMP0063783, PW064775)

Organism: Homo sapiens
Category: Protein Pathway / Gene Regulatory; Kinase Signaling; Cellular Response

Summary
Phospholipase C pathways is one of the major intracellular signalling pathways regulating hormones. It functions to activate inositol lipid signalling pathways causing the hydrolysis of PIP2 by PLC to IP3 and diacylglycerol to activate protein kinase C. IP3 releases calcium from the endoplasmic reticulum. PIP3 is an important regulator of AKT signaling and downstream pathways.

Proteins
RAC-alpha serine/threonine-protein kinase (AKT1, P31749); Proto-oncogene vav (VAV1, P15498); Phosphoinositide 3-kinase regulatory subunit 6 (PIK3R6, Q5UE93); 1-phosphatidylinositol 4,5-bisphosphate phosphodiesterase gamma-1 (PLCG1, P19174); Phosphatidylinositol-4,5-bisphosphate 3-kinase catalytic subunit gamma isoform (PIK3CG, P48736); Protein kinase C alpha type (PRKCA, P17252); 1-phosphatidylinositol 4,5-bisphosphate phosphodiesterase beta-1 (PLCB1, Q9NQ66)

Metabolites
Calcium; DG; IP3; PIP2; Water

Reactions
1. Water + PIP2 => DG + IP3; catalyst: 1-phosphatidylinositol 4,5-bisphosphate phosphodiesterase beta-1 (PLCB1), 1-phosphatidylinositol 4,5-bisphosphate phosphodiesterase gamma-1 (PLCG1); in Cytoplasm
2. PIP2 => IP3; catalyst: Phosphatidylinositol 4,5-bisphosphate 3-kinase (PIK3R6, PIK3CG); in Cytoplasm

Regulation
DG activates (+) Protein kinase C
IP3 activates (+) Calcium
IP3 activates (+) [akt murine thymoma viral oncogene homolog 1:Vav 1 guanine nucleotide exchange factor]
Activation (+): MAPK pathway
Calcium activates (+) Protein kinase C

Linked pathways
MAPK pathway

References
PMID 22403074, PMID 25658460, PMID 11118617, PMID 10760467, PMID 9628581, PMID 2167438, PMID 11780052, PMID 15489334, PMID 7624799, PMID 12853948